Glycerol
Organism: Homo sapiens

Receptors in cell-cell communication lists:
- ACKR1 (Atypical chemokine receptor 1): listed by MetaLinksDB; metabolite binding; score 800
- ACVR1 (Activin receptor type-1): listed by MetaLinksDB; metabolite binding; score 800
- ADGRA1 (Adhesion G protein-coupled receptor A1): listed by MetaLinksDB; metabolite binding; score 224
- ADGRA2 (Adhesion G protein-coupled receptor A2): listed by MetaLinksDB; metabolite binding; score 224
- ADGRA3 (Adhesion G protein-coupled receptor A3): listed by MetaLinksDB; metabolite binding; score 224
- ADGRB3 (Adhesion G protein-coupled receptor B3): listed by MetaLinksDB; metabolite binding; score 800
- ADGRD1 (Adhesion G protein-coupled receptor D1): listed by MetaLinksDB; metabolite binding; score 545
- ADGRE1 (Adhesion G protein-coupled receptor E1): listed by MetaLinksDB; metabolite binding; score 620
- ADGRE2 (Adhesion G protein-coupled receptor E2): listed by MetaLinksDB; metabolite binding; score 598
- ADGRE3 (Adhesion G protein-coupled receptor E3): listed by MetaLinksDB; metabolite binding; score 598
- ADGRE5 (Adhesion G protein-coupled receptor E5): listed by MetaLinksDB; metabolite binding; score 598
- ADGRF1 (Adhesion G protein-coupled receptor F1): listed by MetaLinksDB; metabolite binding; score 545
- ADGRF3 (Adhesion G protein-coupled receptor F3): listed by MetaLinksDB; metabolite binding; score 545
- ADGRF4 (Adhesion G protein-coupled receptor F4): listed by MetaLinksDB; metabolite binding; score 545
- ADGRF5 (Adhesion G protein-coupled receptor F5): listed by MetaLinksDB; metabolite binding; score 545
- ADGRG2 (Adhesion G protein-coupled receptor G2): listed by MetaLinksDB; metabolite binding; score 545
- ADGRG3 (Adhesion G protein-coupled receptor G3): listed by MetaLinksDB; metabolite binding; score 545
- ADGRG4 (Adhesion G protein-coupled receptor G4): listed by MetaLinksDB; metabolite binding; score 545
- ADGRG5 (Adhesion G protein-coupled receptor G5): listed by MetaLinksDB; metabolite binding; score 545
- ADGRG6 (Adhesion G protein-coupled receptor G6): listed by MetaLinksDB; metabolite binding; score 608
- ADGRG7 (Adhesion G protein-coupled receptor G7): listed by MetaLinksDB; metabolite binding; score 545
- ADGRL1 (Adhesion G protein-coupled receptor L1): listed by MetaLinksDB; metabolite binding; score 927
- ADGRL2 (Adhesion G protein-coupled receptor L2): listed by MetaLinksDB; metabolite binding; score 927
- ADGRL3 (Adhesion G protein-coupled receptor L3): listed by MetaLinksDB; metabolite binding; score 927
- ADGRL4 (Adhesion G protein-coupled receptor L4): listed by MetaLinksDB; metabolite binding; score 545
- ALK (ALK tyrosine kinase receptor): listed by MetaLinksDB; metabolite binding; score 841
- AQP3 (Aquaporin-3): listed by MEBOCOST; metabolite receptor; PMID 32213983
- AR (Androgen receptor): listed by MetaLinksDB; metabolite binding; score 829
- CRHR2 (Corticotropin-releasing hormone receptor 2): listed by MetaLinksDB; metabolite binding; score 800
- EGFR (Epidermal growth factor receptor): listed by MetaLinksDB; metabolite binding; score 862
- EPHA3 (Ephrin type-A receptor 3): listed by MetaLinksDB; metabolite binding; score 837
- EPHA4 (Ephrin type-A receptor 4): listed by MetaLinksDB; metabolite binding; score 814
- EPHA8 (Ephrin type-A receptor 8): listed by MetaLinksDB; metabolite binding; score 800
- ESR1 (Estrogen receptor): listed by MetaLinksDB; metabolite binding; score 838
- ESRRG (Estrogen-related receptor gamma): listed by MetaLinksDB; metabolite binding; score 800
- F2R (Proteinase-activated receptor 1): listed by MetaLinksDB; metabolite binding; score 800
- FCER2 (Low affinity immunoglobulin epsilon Fc receptor): listed by MetaLinksDB; metabolite binding; score 817
- FLT1 (Vascular endothelial growth factor receptor 1): listed by MetaLinksDB; metabolite binding; score 822
- GPR149 (Probable G protein-coupled receptor 149): listed by MetaLinksDB; metabolite binding; score 498
- GUCY1A1 (Guanylate cyclase soluble subunit alpha-1): listed by MetaLinksDB; metabolite binding; score 907; score 900
- GUCY1A2 (Guanylate cyclase soluble subunit alpha-2): listed by MetaLinksDB; metabolite binding; score 552; score 517
- GUCY1B1 (Guanylate cyclase soluble subunit beta-1): listed by MetaLinksDB; metabolite binding; score 907; score 900
- GUCY2C (Guanylyl cyclase C): listed by MetaLinksDB; metabolite binding; score 552
- GUCY2D (Retinal guanylyl cyclase 1): listed by MetaLinksDB; metabolite binding; score 517
- GUCY2F (Retinal guanylyl cyclase 2): listed by MetaLinksDB; metabolite binding; score 517
- IFNAR1 (Interferon alpha/beta receptor 1): listed by MetaLinksDB; metabolite binding; score 816
- IFNLR1 (Interferon lambda receptor 1): listed by MetaLinksDB; metabolite binding; score 800
- IL10RB (Interleukin-10 receptor subunit beta): listed by MetaLinksDB; metabolite binding; score 800
- IL15RA (Interleukin-15 receptor subunit alpha): listed by MetaLinksDB; metabolite binding; score 800
- IL3RA (Interleukin-3 receptor subunit alpha): listed by MetaLinksDB; metabolite binding; score 800
- IL7R (Interleukin-7 receptor subunit alpha): listed by MetaLinksDB; metabolite binding; score 800
- INSR (Insulin receptor): listed by MetaLinksDB; metabolite binding; score 815; score 816
- ITGA1 (Integrin alpha-1): listed by MetaLinksDB; metabolite binding; score 800
- ITGA2B (Integrin alpha-IIb): listed by MetaLinksDB; metabolite binding; score 817
- ITGA4 (Integrin alpha-4): listed by MetaLinksDB; metabolite binding; score 800
- ITGAL (Integrin alpha-L): listed by MetaLinksDB; metabolite binding; score 800
- ITGAM (Integrin alpha-M): listed by MetaLinksDB; metabolite binding; score 837
- ITGAV (Integrin alpha-V): listed by MetaLinksDB; metabolite binding; score 800
- ITGB2 (Integrin beta-2): listed by MetaLinksDB; metabolite binding; score 800
- ITGB7 (Integrin beta-7): listed by MetaLinksDB; metabolite binding; score 800
- LGR4 (Leucine-rich repeat-containing G protein-coupled receptor 4): listed by MetaLinksDB; metabolite binding; score 224
- LGR5 (Leucine-rich repeat-containing G protein-coupled receptor 5): listed by MetaLinksDB; metabolite binding; score 224
- LGR6 (Leucine-rich repeat-containing G protein-coupled receptor 6): listed by MetaLinksDB; metabolite binding; score 224
- MERTK (Tyrosine-protein kinase Mer): listed by MetaLinksDB; metabolite binding; score 816
- MET (Hepatocyte growth factor receptor): listed by MetaLinksDB; metabolite binding; score 825
- MST1R (Macrophage-stimulating protein receptor): listed by MetaLinksDB; metabolite binding; score 800
- NLRP1 (NACHT, LRR and PYD domains-containing protein 1): listed by MetaLinksDB; metabolite binding; score 800
- NLRP14 (NACHT, LRR and PYD domains-containing protein 14): listed by MetaLinksDB; metabolite binding; score 800
- NPR1 (Atrial natriuretic peptide receptor 1): listed by MetaLinksDB; metabolite binding; score 517
- NPR2 (Atrial natriuretic peptide receptor 2): listed by MetaLinksDB; metabolite binding; score 517
- NPR3 (Atrial natriuretic peptide receptor 3): listed by MetaLinksDB; metabolite binding; score 517
- NR1I2 (Nuclear receptor subfamily 1 group I member 2): listed by MetaLinksDB; metabolite binding; score 818
- NR3C1 (Glucocorticoid receptor): listed by MetaLinksDB; metabolite binding; score 869
- NR3C2 (Mineralocorticoid receptor): listed by MetaLinksDB; metabolite binding; score 818
- NR4A1 (Nuclear receptor subfamily 4immunitygroup A member 1): listed by MetaLinksDB; metabolite binding; score 824
- NR5A2 (Nuclear receptor subfamily 5 group A member 2): listed by MetaLinksDB; metabolite binding; score 828; score 827
- NTRK1 (High affinity nerve growth factor receptor): listed by MetaLinksDB; metabolite binding; score 829
- NTRK2 (BDNF/NT-3 growth factors receptor): listed by MetaLinksDB; metabolite binding; score 825
- PGR (Progesterone receptor): listed by MetaLinksDB; metabolite binding; score 828
- PPARD (Peroxisome proliferator-activated receptor delta): listed by MetaLinksDB; metabolite binding; score 824
- PPARG (Peroxisome proliferator-activated receptor gamma): listed by MetaLinksDB; metabolite binding; score 873
- PTK7 (Inactive tyrosine-protein kinase 7): listed by MetaLinksDB; metabolite binding; score 582
- PTPRN (Receptor-type tyrosine-protein phosphatase-like N): listed by MetaLinksDB; metabolite binding; score 800
- RARA (Retinoic acid receptor alpha): listed by MetaLinksDB; metabolite binding; score 800
- RXFP1 (Relaxin receptor 1): listed by MetaLinksDB; metabolite binding; score 224
- RXFP2 (Relaxin receptor 2): listed by MetaLinksDB; metabolite binding; score 224
- TGFBR2 (TGF-beta receptor type-2): listed by MetaLinksDB; metabolite binding; score 962
- TLR1 (Toll-like receptor 1): listed by MetaLinksDB; metabolite binding; score 353
- TLR10 (Toll-like receptor 10): listed by MetaLinksDB; metabolite binding; score 343
- TLR2 (Toll-like receptor 2): listed by MetaLinksDB; metabolite binding; score 410
- TLR3 (Toll-like receptor 3): listed by MetaLinksDB; metabolite binding; score 860
- TLR4 (Toll-like receptor 4): listed by MetaLinksDB; metabolite binding; score 418
- TLR6 (Toll-like receptor 6): listed by MetaLinksDB; metabolite binding; score 347
- TLR7 (Toll-like receptor 7): listed by MetaLinksDB; metabolite binding; score 296
- TLR8 (Toll-like receptor 8): listed by MetaLinksDB; metabolite binding; score 840
- TLR9 (Toll-like receptor 9): listed by MetaLinksDB; metabolite binding; score 318
- TNFRSF11A (Tumor necrosis factor receptor superfamily member 11A): listed by MetaLinksDB; metabolite binding; score 795
- TNFRSF6B (Tumor necrosis factor receptor superfamily member 6B): listed by MetaLinksDB; metabolite binding; score 800